Category: nucleus matrix
Organism: Homo sapiens
Source: Ramilowski location, location

Members (35):
AKAP8, AKAP8L, ALOX5, ARFGEF1, ATXN3, ATXN7, CENPF, CENPW, CFL1, CHMP1A, CLIC4, ENC1, HAT1, KIF4A, LRIF1, MAEA, MATR3, NUMA1, OGG1, PHACTR3, PPIG, PRPF40A, RUVBL1, RUVBL2, SATB1, SATB2, SCAF8, SFPQ, SRPK1, SRRM1, TGFB1I1, THOC1, TINF2, YY1, ZNF350